RHEA:33907: 4-methylaminobutanoate oxidase (formaldehyde-forming)

Enzyme classification: EC 1.5.3.19, 4-methylaminobutanoate oxidase (formaldehyde-forming)
Equation: 4-(methylamino)butanoate + O2 + H2O = 4-aminobutanoate + formaldehyde + H2O2
Left side:
- 4-(methylamino)butanoate [4-(methylamino)butyric acid zwitterion]: CHEBI:66882; formula C5H11NO2, charge 0; SMILES C[NH2+]CCCC(=O)[O-]
- O2 [dioxygen]: CHEBI:15379; formula O2, charge 0; SMILES O=O
- H2O [water]: CHEBI:15377; formula H2O, charge 0; SMILES O
Right side:
- 4-aminobutanoate [γ-aminobutyric acid zwitterion]: CHEBI:59888; formula C4H9NO2, charge 0; SMILES [NH3+]CCCC(=O)[O-]
- formaldehyde: CHEBI:16842; formula CH2O, charge 0; SMILES C=O
- H2O2 [hydrogen peroxide]: CHEBI:16240; formula H2O2, charge 0; SMILES OO
Reaction SMILES (left to right): C[NH2+]CCCC(=O)[O-].O=O.[H]O[H]>>[NH3+]CCCC(=O)[O-].[H]C([H])=O.[H]OO[H]
Status: approved, chemically balanced.
Gene Ontology function: GO:0102317 4-methylaminobutyrate oxidase (demethylating) activity
Cross-references: MetaCyc RXN-13067; KEGG R10102

Enzymes curated in Swiss-Prot (1 proteins, 1 organisms):
- Paenarthrobacter nicotinovorans (Arthrobacter nicotinovorans): abo, 4-methylaminobutanoate oxidase (formaldehyde-forming) (Q8GAI3; experimental; PMID:15606755)

Literature: PMID:15606755
